Candidate Homo sapiens genes, from OCR of the figure and alias matching: CTNNB1, DLL4, PDGFB

Caption: (A) Interplay between VEGF and Notch signaling is important for tip and stalk cell differentiation in physiological angiogenesis. The tip cell is characterized by high VEGF and low Notch levels, inducing sprouting. The stalk cell expresses low VEGF and high Notch, leading to activation of B catenin that stabilizes junctions and enables mural cell recruitment (Gavard and Gutkind, ; Reis et al., ). High Notch signaling also enables polarization of the stalk cell, a process important for lumenization (Phng et al., ); (B) The balance between VEGF and Notch signaling is lost in tumor endothelium. High VEGF and low Notch makes the tumor endothelium invasive and unstable. Loss of Notch downregulates Wnt canonical and non-canonical pathway, disrupting junctional integrity and vessel coverage (Fan et al., ; Chatterjee et al., ). High VEGF promotes sprouting and formation of podosomes at the basal side of the cell, a structure important for degradation of the extracellular matrix and cell motility (Seano et al., ).
Paper: “Decoding” Angiogenesis: New Facets Controlling Endothelial Cell Behavior. Raj Sewduth, et al. Front Physiol. 2016;7:306. PMC4954849, Figure 1
Pathway figure: Interplay between VEGF and Notch signaling is important for tip and stalk cell differentiation in physiological angiogenesis
